Organism: Saccharophagus degradans (strain 2-40 / ATCC 43961 / DSM 17024)

Sub-pathway: CO(2) and NH(3) from urea (urease route)
Step 1 of 1: Urease subunit gamma, gene ureA (Sde_0219), UniProt Q21P96, EC 3.5.1.5
  urea + 2 H2O + H(+) = hydrogencarbonate + 2 NH4(+) [RHEA:20557]
  Location: Cytoplasm
  Evidence for the pathway: by sequence model
Step 1 of 1: Urease subunit beta, gene ureB (Sde_0220), UniProt Q21P95, EC 3.5.1.5
  urea + 2 H2O + H(+) = hydrogencarbonate + 2 NH4(+) [RHEA:20557]
  Location: Cytoplasm
  Evidence for the pathway: by sequence model
Step 1 of 1: Urease subunit alpha, gene ureC (Sde_0221), UniProt Q21P94, EC 3.5.1.5
  urea + 2 H2O + H(+) = hydrogencarbonate + 2 NH4(+) [RHEA:20557]
  Cofactors: Ni cation
  Location: Cytoplasm
  Evidence for the pathway: by sequence model

Pathway: urea degradation (nitrogen metabolism) in Saccharophagus degradans (strain 2-40 / ATCC 43961 / DSM 17024).
